A drug

## Properties
- Source: Cinnamomum cassia
- Component: Cinnamaldehyde, Cinnamyl acetate, (-)-Epicatechin, 1-Phenylpropyl acetate, 2-Phenylpropyl acetate, 3-Phenylpropyl acetate, Cinncassiol A, Cinncassiol B, Cinncassiol C1, Cinncassiol C2, Cinncassiol C3, Cinncassiol D1, Cinncassiol D2, Cinncassiol D3, Cinncassiol D4, Cinncassiol E, Procyanidin B2, Procyanidin B5, Cinnamtannin A1, Cinnamtannin A2, Cinnamtannin A3, Cinnamtannin A4, Cinnamtannin B2, Cinnamtannin B1, Cinnamtannin D1, Cinnamtannin D2, Cinnzeylanine, Cinnzeylanol, Anhydrocinnzeylanine, Anhydrocinnzeylanol

## Efficacy
- Analgesic, Antipyretic, Sweating

This drug is Cinnamon bark (JP19).
KEGG drug D06712
Also called: Powdered cinnamon bark (JP19)

## Classification
- Therapeutic category of drugs in Japan > 5  Crude drugs and Chinese medicine formulations > 51  Crude drugs > 510  Crude drugs > 5100  Crude drugs
- Classification of Japanese OTC drugs > Agents for nervous and sensory systems > 03 Antipyretic analgesic agents
- Classification of Japanese OTC drugs > Agents for digestive organs > 11 Stomachics
- Risk category of Japanese OTC drugs > Third-class OTC drugs > Crude drugs > Cinnamon bark
- Traditional Chinese Medicine in Japan > Crude drugs > Diaphoretic drugs > Diaphoretic drugs pungent in flavor and warm in property
- Crude drugs > Other flowering plants > Lauraceae (laurel family)
- Drugs listed in the Japanese Pharmacopoeia > Crude drugs

## Comment
- Lauraceae (laurel family) Cinnamon bark (dried)
- Major component: Cinnamaldehyde
- Therapeutic category: 5100
- Product: D06712<JP>
- Product (mixture): D08708<JP>

## Cross-references
- PubChem: 47208363
